Relations of Homo sapiens PNPLA3 in Recon X, through Pathway Commons
The pairs below are inferred automatically from reactions and complexes. Any citations are for those, not for the pair itself.

PNPLA3 catalyses a step that follows the step catalysed by ACAA2 [PMID 6361812, 8132483, 14598172, 20195903, 20490924]; ACADM [PMID 6361812, 8132483, 14598172, 20195903, 20490924]; ACSM1 [PMID 3297476, 6361812, 8132483, 11470804, 14598172]; BBOX1 [PMID 6361812, 8132483, 9753662, 14598172]; CPT1A [PMID 44, 3955080, 6361812, 7551818, 7977144, 8132483 and 31 more]; CPT1B [PMID 44, 3955080, 6361812, 7551818, 7977144, 8132483 and 31 more]; CPT1C [PMID 44, 3955080, 6361812, 7551818, 7977144, 8132483 and 31 more]; CPT2 [PMID 44, 3955080, 6361812, 7551818, 7977144, 8132483 and 31 more]; ECHS1 [PMID 6361812, 8132483, 14598172, 20195903, 20490924]; HADH [PMID 6361812, 8132483, 14598172, 20195903, 20490924]; IDH1 [PMID 1735445, 1988962, 2355017, 6361812, 7892212, 8132483 and 1 more]; IDH2 [PMID 1735445, 1988962, 2355017, 6361812, 7892212, 8132483 and 1 more]; SLC22A5 [PMID 6361812, 8132483, 9933568, 12827517, 12883891, 14598172]; SLC25A20 [PMID 6361812, 8132483, 14598172].
PNPLA3 catalyses a step that precedes the step catalysed by CPT1A [PMID 6361812, 8132483, 14598172, 18175080, 20591710]; CPT1B [PMID 6361812, 8132483, 14598172, 18175080, 20591710]; CPT1C [PMID 6361812, 8132483, 14598172, 18175080, 20591710]; CPT2 [PMID 6361812, 8132483, 14598172, 18175080, 20591710]; CRAT [PMID 3759988, 6361812, 8132483, 11257506, 14598172]; SLC25A20 [PMID 6361812, 8132483, 14598172]; SPR [PMID 1735445, 1988962, 2355017, 6361812, 7892212, 8132483 and 1 more].
PNPLA3 controls transport of the chemical (R)-carnitine [PMID 6361812, 8132483, 14598172]; butyryl-CoA(4-) [PMID 6361812, 8132483, 14598172].